A KEGG ortholog group

The ortholog described above: dodecaprenyl-phosphate galacturonate synthase
KEGG ortholog K29123
Symbol: rgtE
EC: 2.4.1.-
